One subsystem of iPC815, a genome-scale metabolic model of Yersinia pestis CO92: 3 reactions and 4 genes.

1. Methylglyoxal synthase, EC 4.2.3.3
   Dihydroxyacetone phosphate → Methylglyoxal + Phosphate  (cytosol)
   Genes: YPO_RS08195 [YPO1441]

2. Aldose reductase (methylglyoxal), EC 1.1.1.-
   H+ + Methylglyoxal + NADPH → Acetol cytosol + NADP+  (cytosol)
   Genes: dkgA [YPO0676] or dkgB [YPO1075]

3. Lactoylglutathione lyase, EC 4.4.1.5
   Reduced glutathione + Methylglyoxal → (R)-S-Lactoylglutathione  (cytosol)
   Genes: gloA [YPO2381]

Subsystem: Methylglyoxal Metabolism